RHEA:50480: N-terminal methionine N(alpha)-acetyltransferase NatB

Enzyme classification: EC 2.3.1.254, N-terminal methionine N(alpha)-acetyltransferase NatB
Equation: N-terminal L-methionyl-L-aspartyl-[protein] + acetyl-CoA = N-terminal N(alpha)-acetyl-L-methionyl-L-aspartyl-[protein] + CoA + H(+)
Left side:
- N-terminal L-methionyl-L-aspartyl-[protein]: GENERIC:12692; reactive part N-terminal L-methionyl-L-aspartate residue (CHEBI:133045)
- acetyl-CoA [acetyl-CoA(4−)]: CHEBI:57288; formula C23H34N7O17P3S, charge -4; SMILES CC(=O)SCCNC(=O)CCNC(=O)[C@H](O)C(C)(C)COP(=O)([O-])OP(=O)([O-])OC[C@H]1O[C@@H](n2cnc3c(N)ncnc32)[C@H](O)[C@@H]1OP(=O)([O-])[O-]
Right side:
- N-terminal N(alpha)-acetyl-L-methionyl-L-aspartyl-[protein]: GENERIC:12693; reactive part N-terminal N(alpha)-acetyl-L-methionyl-L-aspartate residue (CHEBI:133063)
- CoA [coenzyme A(4−)]: CHEBI:57287; formula C21H32N7O16P3S, charge -4; SMILES CC(C)(COP(=O)([O-])OP(=O)([O-])OC[C@H]1O[C@@H](n2cnc3c(N)ncnc32)[C@H](O)[C@@H]1OP(=O)([O-])[O-])[C@@H](O)C(=O)NCCC(=O)NCCS
- H(+) [hydron]: CHEBI:15378; formula H, charge 1; SMILES [H+]
Reaction SMILES (left to right): *C(=O)[C@H](CC(=O)[O-])NC(=O)[C@@H]([NH3+])CCSC.CC(=O)SCCNC(=O)CCNC(=O)[C@H](O)C(C)(C)COP(=O)([O-])OP(=O)([O-])OC[C@H]1O[C@@H](N2C=NC3=C2N=CN=C3N)[C@H](O)[C@@H]1OP(=O)([O-])[O-]>>*C(=O)[C@H](CC(=O)[O-])NC(=O)[C@H](CCSC)NC(C)=O.CC(C)(COP(=O)([O-])OP(=O)([O-])OC[C@H]1O[C@@H](N2C=NC3=C2N=CN=C3N)[C@H](O)[C@@H]1OP(=O)([O-])[O-])[C@@H](O)C(=O)NCCC(=O)NCCS.[H+]
Status: approved, chemically balanced.
Gene Ontology function: GO:0120518 protein N-terminal-methionine acetyltransferase activity
Cross-references: MetaCyc RXN-17852
Specific form of: N-terminal L-methionyl-[protein] + acetyl-CoA = N-terminal N(alpha)-acetyl-L-methionyl-[protein] + CoA + H(+) (RHEA:75239)

Enzymes curated in Swiss-Prot (10 proteins, 10 organisms):
- Arabidopsis thaliana (Mouse-ear cress): NAA20, N-terminal acetyltransferase B complex catalytic subunit NAA20 (Q8LGI8; experimental; PMID:25966763)
- Bacillus subtilis (strain 168): huaK, Protein lysine acetyltransferase (O34536; physiological direction left-to-right; experimental; PMID:40732664)
- Homo sapiens (Human): NAA20, N-alpha-acetyltransferase 20 (P61599; experimental; PMID:18570629, PMID:34230638)
- Saccharomyces cerevisiae (strain ATCC 204508 / S288c) (Baker's yeast): NAT3, N-terminal acetyltransferase B complex catalytic subunit NAT3 (Q06504; experimental; PMID:10545125)
- Danio rerio (Zebrafish) (Brachydanio rerio): naa20, N-alpha-acetyltransferase 20 (Q58ED9; by similarity)
- Macaca fascicularis (Crab-eating macaque) (Cynomolgus monkey): NAA20, N-alpha-acetyltransferase 20 (Q2PFM2; by similarity)
- Mus musculus (Mouse): Naa20, N-alpha-acetyltransferase 20 (P61600; by similarity)
- Schizosaccharomyces pombe (strain 972 / ATCC 24843) (Fission yeast): naa20, N-terminal acetyltransferase B complex catalytic subunit naa20 (O74457; by similarity)
- Xenopus laevis (African clawed frog): naa20, N-alpha-acetyltransferase 20 (Q7ZXR3; by similarity)
- Xenopus tropicalis (Western clawed frog) (Silurana tropicalis): naa20, N-alpha-acetyltransferase 20 (Q6P632; by similarity)

Literature: PMID:25163837, PMID:18570629, PMID:25966763, PMID:10545125, PMID:24244708
